Pathway figure: And B, top two networks of proteins eliciting a significantly elevated (P < 0.01; mean ratio > 2) response in C3(1)-T TNBC mouse model samples collected before palpable tumor compared with baseline, based on Ingenuity Pathway Analysis
Paper: An Autoimmune Response Signature Associated with the Development of Triple-Negative Breast Cancer Reflects Disease Pathogenesis. Hiroyuki Katayama, et al. Cancer Res. ;75(16):3246-3254. PMC4676710, F3
Text mining of the figure suggests these Homo sapiens genes: SRSF2, S100A11, TERC, TP53, TRIM2, NFYA, PSMC3, NES, ESRRA, STXBP3

Caption: A and B, top two networks of proteins eliciting a significantly elevated (P < 0.01; mean ratio > 2) response in C3(1)-T TNBC mouse model samples collected before palpable tumor compared with baseline, based on Ingenuity Pathway Analysis.
